MNXR197847: D-arabinono-1,4-lactone oxidase

Reaction: D-erythro-Ascorbate + H2O2 = O2 + D-arabinono-1,4-lactone
Mass and charge balanced.
EC numbers: 1.1.3.37 (D-arabinono-1,4-lactone oxidase)

The same reaction in each source database:
- ModelSEED rxn01960 (D-arabinono-1,4-lactone oxidase; ARAB14LO): O2 + D-Arabinono-1,4-lactone = H2O2 + H+ + D-erythro-Ascorbate
- ModelSEED rxn11561 (D-Arabinono-1,4-lactone:oxygen oxidoreductase; ALO; D-arabinono-1,4-lactone oxidase; D-arabinono-1,4-lactone:oxygen oxidoreductase; D-arabinono-gamma-lactone oxidase; R02715): O2 + D-Arabinono-1,4-lactone = H2O2 + H+ + Dehydro-D-arabinono-1,4-lactone
- ModelSEED rxn37874 (1.1.3.37-RXN.e; ALO; D-Arabinono-1,4-lactone:oxygen oxidoreductase; D-arabinono-1,4-lactone oxidase; D-arabinono-1,4-lactone:oxygen oxidoreductase; D-arabinono-gamma-lactone oxidase): O2 + D-Arabinono-1,4-lactone = H2O2 + H+ + Dehydro-D-arabinono-1,4-lactone
